RHOF (Homo sapiens): relations recorded in Comparative Toxicogenomics Database
Gene-to-gene relations here were derived automatically, often by joining two papers through a shared chemical. They need not mean that one gene acts on the other.

RHOF has its expression controlled by ESR2 [PMID 19059307]; NOG [PMID 27188386]; PPARA [PMID 19710929].
RHOF is affected by 17beta-estradiol [PMID 31614463]; ATP [PMID 29733962]; Copper [PMID 20971185]; Resveratrol [PMID 23557933]; S-(1,2-dichlorovinyl)-L-cysteine [PMID 35811015]; Vincristine [PMID 23649840]; Zinc deficiency [PMID 18593933]; benzene [PMID 19162166]; benzo[a]pyrene diol epoxide I [PMID 19150397]; copper(II) sulfate [PMID 19549813]; cyclosporin A [PMID 25562108, 27989131]; dicrotophos [PMID 28302478]; dorsomorphin [PMID 27188386]; entinostat [PMID 26272509, 27188386]; lipopolysaccharide [PMID 35811015]; methotrexate [PMID 21678067]; methyl methanesulfonate [PMID 23649840]; nickel atom [PMID 25583101]; niclosamide [PMID 29733962]; pirinixic acid [PMID 19710929]; quercetin [PMID 21632981]; raloxifene hydrochloride [PMID 19059307]; silicon dioxide [PMID 25895662]; sulforaphane [PMID 31838189]; tamoxifen [PMID 19059307].
RHOF is affected by troglitazone [PMID 19140230]; valproic acid [PMID 23179753, 24383497, 24935251, 25979313, 26272509, 27188386 and 2 more].